Reaction: a 12-methyl-3-oxotridecanoyl-[acp] (MNXM1133784) + H(+) (MNXM1) + NADPH (MNXM738702) = a (3R)-3-hydroxy-12-methyltridecanoyl-[acp] (MNXM1133867) + NADP(+) (MNXM5)
Mass and charge balanced.

The same reaction in each source database:
- MetaCyc: a (3R)-3-hydroxy-12-methyltridecanoyl-[acp] + NADP+ <= a 12-methyl-3-oxotridecanoyl-[acp] + NADPH + H+

Names: 3-oxoacyl-[acyl-carrier-protein] reductase
EC numbers: 1.1.1.100 (3-oxoacyl-[acyl-carrier-protein] reductase)
Source identifiers: MetaCyc RXN-21696
MetaNetX MNXR193342
